Crtc3 (MGI:MGI:1917711)
Organism: Mus musculus
Type: Gene Ontology causal activity model

Annotated activities:
- Crtc3 acts causally upstream of or within energy homeostasis [mutant phenotype: PMID 21164481]
- Crtc3 acts causally upstream of or within positive regulation of transcription by RNA polymerase II (input Rgs2) [direct assay: PMID 21164481]
- Crtc3 acts causally upstream of or within negative regulation of adenylate cyclase-activating adrenergic receptor signaling pathway [direct assay: PMID 21164481]
- Crtc3 acts causally upstream of or within positive regulation of transcription by RNA polymerase II [direct assay: PMID 24674967]
- Crtc3 acts causally upstream of or within negative regulation of lipid catabolic process (occurs in white fat) [mutant phenotype: PMID 21164481]
- Crtc3 acts causally upstream of or within negative regulation of lipid catabolic process [mutant phenotype: PMID 21164481]
Other statements:
- Crtc3 (located in cytoplasm (part of bone marrow macrophage)) [direct assay: PMID 24768298]
- Crtc3 (located in cytoplasm (part of skeletal muscle)) [direct assay: PMID 24674967]
- Crtc3 (located in cytoplasm) [direct assay: PMID 21164481]
- Crtc3 (located in nucleus (part of bone marrow macrophage)) [direct assay: PMID 24768298]
- Crtc3 (located in nucleus (part of skeletal muscle)) [direct assay: PMID 24674967]
- Crtc3 (located in nucleus) [direct assay: PMID 21164481]